Neopinone
KEGG compound C06172

## Properties
- Formula: C18H19NO3
- Exact mass: 297.1365
- Mol weight: 297.35

## Reactions
- Codeinone <=> Neopinone (R05125, EC 5.3.3.24)
- Thebaine + 2-Oxoglutarate + Oxygen <=> Neopinone + Formaldehyde + Succinate + CO2 (R05126, EC 1.14.11.31)

## Pathways
- Isoquinoline alkaloid biosynthesis (map00950)
- Metabolic pathways (map01100)
- Biosynthesis of secondary metabolites (map01110)

## Classification
- Phytochemical compounds > Alkaloids > Alkaloids derived from tyrosine > Isoquinoline alkaloids

## Cross-references
- PubChem: 8423
- ChEBI: 7510
- NIKKAJI: J1.972.242B
